Foxo3 controls DCs functions
Highly Specialized Role of Forkhead Box O Transcription Factors in the Immune System. Anne S. Dejean, et al. Antioxid Redox Signal. 2011 Feb 15;14(4):663-674. PMC3021368, FIG. 5

Foxo3 controls DCs functions. The reverse signaling induced by CTLA4 ligation of B7 leads to Foxo3 nuclear accumulation. Once activated, Foxo3 directs SOD2 expression involved in activation of the IDO-dependent immunosuppressive pathway in DCs. In addition of controlling the redox status, Foxo3 major function in DCs is to constrain the production of IL-6 and then limit T cell survival. (For interpretation of the references to color in this figure legend, the reader is referred to the web version of this article at www.liebertonline.com/ars).

Candidate Homo sapiens genes, from OCR of the figure and alias matching: FOXO3, BCL2, SOD2, CTLA4
